Pathway figure: Isopentenyl diphosphate and AN biosynthetic pathway
Paper: Reproductive Development Modulates Gene Expression and Metabolite Levels with Possible Feedback Inhibition of Artemisinin in Artemisia annua. Patrick R. Arsenault, et al. Plant Physiol. 2010 Oct;154(2):958-968. PMC2949044, Figure 1

Caption: Isopentenyl diphosphate and AN biosynthetic pathway. MEP, Nonmevalonate pathway (plastid pathway).
